adenylyl-sulfate reductase (EC 1.8.99.2): catalytic mechanism

Adenylylsulfate (adenosine 5'-phosphosulfate) reductase (APS reductase) from Archaeoglobus fulgidus catalyses the reversible reduction of APS to sulfite and AMP. This pathway provides sulfate which serves as a terminal electron acceptor of an anaerobic respiratory electron transfer chain. Electrons are also provided for anoxygenic photosynthesis and denitrification.
Reference protein: O28603; O28604
Reaction: 5'-adenylyl sulfate(2-) (CHEBI:58243) + hydrogen donor (CHEBI:17499) => adenosine 5'-monophosphate(2-) (CHEBI:456215) + sulfite (CHEBI:17359) + 2 hydron (CHEBI:15378) + acceptor (CHEBI:15339)

Catalytic residues:
- His398 (His398 in PDB 1jnr chain A, CATH 3.50.50.60): electrostatic stabiliser, hydrogen bond donor
- Trp234 (Trp234 in PDB 1jnr chain A, CATH 3.50.50.60): hydrogen bond acceptor, hydrogen bond donor, increase electrophilicity
- Asn74 (Asn74 in PDB 1jnr chain A, CATH 3.50.50.60): activator, electrostatic stabiliser, hydrogen bond acceptor, hydrogen bond donor, increase electrophilicity
- Asp361 (Asp361 in PDB 1jnr chain A, CATH 3.90.700.10): activator, hydrogen bond acceptor
- Arg265 (Arg265 in PDB 1jnr chain A, CATH 3.90.700.10): electrostatic stabiliser, hydrogen bond donor, increase electrophilicity
- Ser449 (Ser449 in PDB 1jnr chain A, CATH 3.50.50.60): electrostatic stabiliser, hydrogen bond donor
- Trp48 (Trp48 in PDB 1jnr chain B, CATH 3.30.70.20): single electron acceptor, single electron donor, single electron relay, van der waals interaction
- Glu141 (Glu141 in PDB 1jnr chain A, CATH 3.50.50.60): activator, hydrogen bond acceptor

Mechanism proposal 1 (rating 3 of 3): The two electrons required for APS reduction are transferred from an unknown electron donor, via two [4Fe-4S] clusters from the surface of the protein to FAD. Trp 48 aids in electron transfer between cluster I and the methyl C8M group of FAD. Once the FAD has been fully oxidised, a water molecule is made more basic by the hydrogen bond network of Asn 74, Glu 141 and Asp 361. This water then accepts a proton the N5 atom of reduced FAD, acting as a general base, activating N5 for nucleophilic attack on the sulphur atom of APS. A process that is assisted by Asn 74, Trp 234 and Arg 265, which act to make the sulphur atom more electrophilic by hydrogen bonding to the sulfate oxygens of APS. The process occurs via a negatively charged, penta-coordinated intermediate which decomposes, breaking the S-O bond, forming the leaving group AMP. The resulting negative charge is then pushed onto the N5 atom of FAD, causing the N-S bond to break, releasing SO3-, which is protonated by either His 398 or a protonated water molecule as it leaves.
Step 1. A single electron is transferred from the donor, through two iron-sulfur clusters and Trp48B to FAD, with concomitant deprotonation of water.
Step 2. A second single electron is transferred from the donor, through two iron-sulfur clusters and Trp48B to FAD forming the N1 anion form of reduced FAD.
Step 3. The N5 of FAD initiates a nucleophilic attack on the sulfur of the sulfate group in an addition reaction. The negative charge is delocalised primarily over the N1-C=O2 group but also over the entire isoalloxazine ring including atom N5. The counter-balancing positive charge necessary to maintain the unprotonated state is provided by two hydrogen bonds donated from the polypeptide to the O2 atom of FAD and by the large dipole of the 30 Angstroms long helix that is pointing with its N-terminus directly toward the N1 atom [PMID:11842205]. By inspection of the crystal structure we attribute the stabilisation role to the main-chain amide of Asn74 and to the side-chain of Ser449. Main-chain amide of Ser449 is an hydrogen bond donor to N1 of the isoalloxazine ring. The formation of the short-lived FAD-APS transition state is most likely the rate-limiting step [PMID:16503650].
Step 4. Water deprotonates the N5 of FAD. One of the oxygen anions of sulfate eliminates the phosphate group. It is possible that a firmly bound water molecule located 3.8 Angstroms away from the N5 atom acts as the proton acceptor. The basicity of this water molecule is significantly increased because of the hydrogen bond network comprising the side chain amide of Asn74 and the carboxylate side chains of Glu141 and Asp361 [PMID:11842205].
Step 5. The N5 of FAD initiates the elimination of the sulfite with concomitant deprotonation of water.
Chemical components: bimolecular nucleophilic addition, native state of cofactor regenerated, intermediate terminated, overall product formed, native state of enzyme regenerated, rate-determining step, unimolecular elimination by the conjugate base, electron transfer, intermediate collapse, cofactor used, electron relay, overall reactant used, intermediate formation, proton transfer
References: Reaction Mechanism of the Iron−Sulfur Flavoenzyme Adenosine-5‘-Phosphosulfate Reductase Based on the Structural Characterization of Different Enzymatic States†,‡ (PMID:16503650); Structure of adenylylsulfate reductase from the hyperthermophilic Archaeoglobus fulgidus at 1.6-A resolution (PMID:11842205)
